# kelch-like protein 6
KEGG ortholog K10444
Symbol: KLHL6

Functional classification
KEGG Orthology (KO) > Brite Hierarchies > Protein families: genetic information processing > Ubiquitin system
Ubiquitin system > Ubiquitin ligases (E3) > Multi subunit type E3 > Cul3 complex > Adoptor and target recognizing subunit (BTB)

Genes in model organisms
Homo sapiens (human): KLHL6
Mus musculus (house mouse): Klhl6
Rattus norvegicus (rat): Klhl6
Danio rerio (zebrafish): klhl6

References
Kroll J et al. The BTB-kelch protein KLHL6 is involved in B-lymphocyte antigen receptor signaling and germinal center formation. Mol Cell Biol 25:8531-40 (2005) doi:10.1128/MCB.25.19.8531-8540.2005
